A biochemical reaction

Equation
Anthraniloyl-CoA + Oxygen + 2 NADPH + 2 H+ <=> 2-Amino-5-oxocyclohex-1-enecarbonyl-CoA + H2O + 2 NADP+

Compounds
H2O (C00001, H2O)
NADPH (C00005, C21H30N7O17P3)
NADP+ (C00006, C21H29N7O17P3)
Oxygen (C00007, O2)
H+ (C00080, H)
Anthraniloyl-CoA (C02247, C28H41N8O17P3S)
2-Amino-5-oxocyclohex-1-enecarbonyl-CoA (C05165, C28H43N8O18P3S)

Substrate-product pairs
NADPH / NADP+ (RC00001)
Anthraniloyl-CoA / 2-Amino-5-oxocyclohex-1-enecarbonyl-CoA (RC00244)

Pathways
Aminobenzoate degradation (map00627)
Microbial metabolism in diverse environments (map01120)

This reaction is anthranilyl-CoA,NADH:oxygen oxidoreductase (de-aromatizing).
KEGG reaction R03999

Enzymes
anthraniloyl-CoA monooxygenase (EC 1.14.13.40)

Orthologs
anthraniloyl-CoA monooxygenase (K09461)

Comment
NADH (see R03998)

Cross-references
RHEA: 15996
